glutathione redox reactions I (PWY-4081)

Organism: Pseudomonas aeruginosa PAO1
Source: PAMDB

Proteins:
probable glutathione peroxidase (PA2826); probable glutathione peroxidase (PA1287); probable glutathione peroxidase (PA0838); Glutathione reductase (gor, PA2025)

Metabolites:
NADP+; NADPH; H+; glutathione; hydrogen+peroxide; glutathione+disulfide; H2O